Pathway figure: Role of PITPNM3 in cancer cell migration
Paper: CCL18 in the Progression of Cancer. Jan Korbecki, et al. Int J Mol Sci. 2020 Nov;21(21):7955. PMC7663205, F2
Automatic matches of the figure's words to Homo sapiens gene names (unchecked): TAM, PITPNM3, CCL18, GSK3B, MTOR, VCAM1

Caption: Role of PITPNM3 in cancer cell migration. CCL18 activates its PITPNM3 receptor. This results in signal transduction from this receptor. Pyk2 activation takes place, which leads to the activation of NF-κB. This transcription factor causes EMT. NF-κB also increases the expression of chemokines and VCAM-1, which cause the recruitment of TAMs in the vicinity of the tumor cell and, consequently, an even greater concentration of CCL18 in the vicinity of the PITPNM3 receptor. In addition to the NF-κB-dependent pathway, PITPNM3 causes the activation of ELMO1, which leads to changes in actin polymerization and tumor cell migration. At the same time, with the activation of Pyk2, the PI3K→Akt/PKB pathway is activated, leading to an increase in Snail expression and then to the EMT of tumor cells. CCL18 can also activate other signaling pathways, but some of them have not yet been associated with any of the receptors. CCL18 can activate mTOR, which leads to an increase in Slug expression. This leads to the EMT of tumor cells. CCL18 also causes directional migration of breast cancer cells by increasing ezrin acetylation by PCAF.
